MNXR183419: protoheme,hydrogen-donor:oxygen oxidoreductase (delta-methene-oxidizing, hydroxylating)

Reaction: delta-staphylobilin + Fe(2+) + 4 A + carbon monoxide(1+) + 4 H2O = 4 AH2 + 4 O2 + Heme
Not balanced or not checked.
Compounds:
- delta-staphylobilin (MNXM1100363; chebi:74361), C33H32N4O7, charge -2, SMILES C=CC1=C(C(=O)C2=C(C)C(CCC(=O)[O-])=C(/C=C3\NC(=O)C(C)=C3CCC(=O)[O-])N2)NC(/C=C2\NC(=O)C(C)=C2C=C)=C1C
- Fe(2+) (MNXM1370983; chebi:29033), Fe, charge 2, SMILES [Fe+2]
- A (MNXM35; chebi:13193), H4*, charge 0, SMILES [H][*]([H])([H])[H]
- carbon monoxide(1+) (MNXM726638; chebi:58072), CHO, charge 1, SMILES [H]C#[O+]
- H2O (WATER; mnx:WATER), H2O, charge 0, SMILES [H]O[H]
- AH2 (MNXM1102421; seedM:cpd11610)
- O2 (MNXM735438; chebi:15379), O2, charge 0, SMILES O=O
- Heme (MNXM78362; seedM:cpd00028), C34H30FeN4O4, charge -2, SMILES C=CC1=C(C)C2=N/C1=C\C1=C(C)C(CCC(=O)[O-])=C3/C=C4\N=C(/C=C5/C(C)=C(C=C)/C(=C/2)N5[Fe]N13)C(C)=C4CCC(=O)[O-]
EC numbers: 1.14.99.48 (heme oxygenase (staphylobilin-producing))

The same reaction in each source database:
- ModelSEED rxn40261 (protoheme,hydrogen-donor:oxygen oxidoreductase (delta-methene-oxidizing, hydroxylating)): 4 O2 + Heme + 4 AH2 = 4 H2O + CO + Fe+2 + 4 A + 5-Oxo-delta-bilirubin
